Involvement of host microRNAs in flavivirus-induced neuropathology: An update
Involvement of host microRNAs in flavivirus-induced neuropathology: An update. Atreye Majumdar, et al. J Biosci. 2022;47(3):54. PMC9425815, F1

Key miRNAs and their targets involved in host cell response to WNV invasion. miR-196a targeted SMAD6 and NFκBIA genes, and 532-5p-targeted TAB3 gene regulate NFκB pathway. miR-34a-targeted Wnt genes have a regulatory effect on cytokine and IFN expression. miR-155 and mir-532-5p inhibit viral replication. miR-196a also targets the CCR2 gene, essential for inflammatory response. Viral interaction with pattern recognition receptors such as RIG-1 modulate multiple miRNAs in the host cell (listed).

Possible Homo sapiens genes, matched automatically to the figure's text: MIR367, MIR372, MIR563, MIR588, MIR662, TAB2, TAB3, TAB1, SMAD6, CCR2, NFKBIA, TBK1, IRF3, SESTD1
